Text mining of the figure suggests these Homo sapiens genes: PTPRF, F3, LYST, RP9, TRHDE

Caption: Flavonoid biosynthetic pathway in plant cells and regulatory gene regulation of this pathway in Arabidopsis. Green and red circles indicate activation and repression, respectively. MYB, myeloblast; PAP, production of anthocyanin pigment; TT8, transparent testa A8; bHLHs, basic helix-loop-helix proteins; TTG1, transparent testa glabrous1; SPL9, squamosa promoter binding protein-like 9; PAL, phenyalanine ammonia-lyase; C4H, cinnamic acid 4-hydroxylase; 4CL, 4-coumarate CoA ligase; CHS, chalcone synthase; CHI, chalcone isomerase; F3H, flavanone 3′-hydroxylase; F3′H, flavonoid 3′-hydroxylase; F3′5′H, flavonoid 3′5′-hydroxylase; DFR, dihydroflavonol reductase; LDOX, leucoanthocyanidin oxidase; UGFT, UDP-glucose flavonoid 3-O-glucosyl transferase; FLS, flavonol synthase; LAR, leucoanthocyanidin reductase; ANR, anthocyanidin reductase (After Pandey et al., ).
Paper: Exploiting Phenylpropanoid Derivatives to Enhance the Nutraceutical Values of Cereals and Legumes. Sangam L. Dwivedi, et al. Front Plant Sci. 2016;7:763. PMC4891577, F1
Pathway figure: Flavonoid biosynthetic pathway in plant cells and regulatory gene regulation of this pathway in Arabidopsis
